Curated chemical-gene interactions, Comparative Toxicogenomics Database
Organism: Rattus norvegicus

The compound binds to protein:
- Ar (PMID 14565775)

The compound results in increased expression of protein:
- Gabrg2 (PMID 22634062)

Interactions in context:
- the compound inhibits the reaction [Ethinyl Estradiol results in increased expression of C3 mRNA] (PMID 11566438)

Compound: Levonorgestrel (MeSH D016912)
